Automatic matches of the figure's words to Homo sapiens gene names (unchecked): TERT, POR, MTOR, MDM2, TP53, FGF2, HSP90AA1, TNF, MMP2, AURKA, PTGS2, PIK3CA, SRC, IL6, KIT, MPO, MMP9, EGFR, STAT3, ADAM17, BCL2, NOS3, AR, ACE, ALOX12, ERBB2, SELP, MMP15, ESR1, NOS2, PPARG, ALB, PLAU, VEGFA

Caption: Protein-protein interactions network: protein-protein interactions between the 89 gene-coded proteins (a); protein-protein interactions between the top 20 of degrees (b).
Paper: Comparison of Three Species of Rhubarb in Inhibiting Vascular Endothelial Injury via Regulation of PI3K/AKT/NF-κB Signaling Pathway. Xin Li, et al. Oxid Med Cell Longev. 2022;2022:8979329. PMC8979719, F7
Pathway figure: Comparison of Three Species of Rhubarb in Inhibiting Vascular Endothelial Injury via Regulation of PI3K/AKT/NFKB Signaling Pathway
